Reaction: [Tyrosine-3-monoxygenase] (MNXM10518) + ATP (MNXM3) = Phospho-[tyrosine-3-monoxygenase] (MNXM12661) + ADP (MNXM40333)
Not balanced or not checked.
Compounds:
- [Tyrosine-3-monoxygenase] (MNXM10518; keggC:C03643)
- ATP (MNXM3; chebi:30616), C10H12N5O13P3, charge -4, SMILES NC1=NC=NC2=C1N=CN2[C@@H]1O[C@H](COP(=O)([O-])OP(=O)([O-])OP(=O)([O-])[O-])[C@@H](O)[C@H]1O
- Phospho-[tyrosine-3-monoxygenase] (MNXM12661; keggC:C04214)
- ADP (MNXM40333; chebi:456216), C10H12N5O10P2, charge -3, SMILES NC1=NC=NC2=C1N=CN2[C@@H]1O[C@H](COP(=O)([O-])OP(=O)([O-])[O-])[C@@H](O)[C@H]1O

The same reaction in each source database:
- KEGG: ATP + [Tyrosine-3-monoxygenase] <=> ADP + Phospho-[tyrosine-3-monoxygenase]
- ModelSEED: ATP + [Tyrosine-3-monoxygenase] = ADP + Phospho-[tyrosine-3-monoxygenase]

Names: ATP:[L-tyrosine,tetrahydropteridine:oxygen oxidoreductase (3-hydroxylating)] O-phosphotransferase; (3-hydroxylating)] O-phosphotransferase; ATP:[L-tyrosine,tetrahydropteridine:oxygen oxidoreductase; R04275; [tyrosine 3-monooxygenase] kinase
EC numbers: 2.7.11.6 ([tyrosine 3-monooxygenase] kinase)
Source identifiers: KEGG R04275, ModelSEED rxn06635
MetaNetX MNXR108779
